Organism: Homo sapiens

Regulation collected from pathway and interaction resources:
PPARG (Peroxisome proliferator-activated receptor gamma) induces transcription of [this gene product] [ExTRI, GEREDB, NTNU.Curated; PMID 19633298]
92135 acts on [this gene product] [Guide2Pharma; PMID 15929991]

Intercellular roles and location: cell surface, extracellular, plasma membrane, plasma membrane transmembrane, receptor, transmembrane

Target: HCAR2
Identifier: Q8TDS4
Protein name: Hydroxycarboxylic acid receptor 2